TECPR2 (tectonin beta-propeller repeat containing 2)
Signalling relations curated in SPIKE. Organism: Homo sapiens.

- Interacts with: GABARAP [PMID 20562859]